Sorafenib (part 2 of 4)
Homo sapiens, Comparative Toxicogenomics Database, MeSH D000077157

- [2-(1H-indazol-4-yl)-6-(4-methanesulfonylpiperazin-1-ylmethyl)-4-morpholin-4-ylthieno(3,2-d)pyrimidine co-treated with Sorafenib] results in decreased phosphorylation of EIF4EBP1 protein (PMID 23036488)
- Arsenic Trioxide inhibits the reaction [Sorafenib results in increased phosphorylation of EIF4EBP1 protein] (PMID 25416439)
- EZH2 protein affects the reaction [MIR600 affects the susceptibility to Sorafenib] (PMID 38229326)
- fumonisin B1 inhibits the reaction [[Sorafenib co-treated with Vorinostat] affects the localization of and results in increased activity of FAS protein] (PMID 18787411)
- SMPD1 protein promotes the reaction [[Vorinostat co-treated with Sorafenib] affects the localization of FAS protein] (PMID 18787411)
- thermozymocidin inhibits the reaction [[Sorafenib co-treated with Vorinostat] affects the localization of and results in increased activity of FAS protein] (PMID 18787411)
- [Vorinostat co-treated with Sorafenib] affects the localization of FAS protein (PMID 18787411)
- [Vorinostat co-treated with Sorafenib] results in increased activity of FAS protein (PMID 18787411)
- pyrazolanthrone inhibits the reaction [[Sorafenib co-treated with Vitamin K 1] results in increased expression of FASLG protein] (PMID 20301194)
- [Sorafenib co-treated with Vitamin K 1] results in increased expression of FASLG protein (PMID 20301194)
- FLT3 protein results in increased susceptibility to Sorafenib (PMID 23036488)
- Sorafenib inhibits the reaction [FLT3 protein mutant form results in increased phosphorylation of FLT3 protein mutant form] (PMID 22409268)
- [Sorafenib results in decreased activity of FLT3 protein mutant form] which results in decreased phosphorylation of FLT3 protein mutant form (PMID 17205056)
- [Sorafenib results in decreased activity of FLT3 protein mutant form] which results in decreased phosphorylation of MAPK1 protein (PMID 17205056)
- [Sorafenib results in decreased activity of FLT3 protein mutant form] which results in decreased phosphorylation of MAPK3 protein (PMID 17205056)
- [Sorafenib results in decreased activity of FLT3 protein] which results in decreased phosphorylation of FLT3 protein (PMID 17205056)
- [Sorafenib results in decreased activity of FLT3 protein] which results in decreased phosphorylation of MAPK1 protein (PMID 17205056)
- [Sorafenib results in decreased activity of FLT3 protein] which results in decreased phosphorylation of MAPK3 protein (PMID 17205056)
- Sorafenib inhibits the reaction [TGFB1 protein results in increased expression of FN1 protein] (PMID 21360571)
- GADD45B protein results in increased susceptibility to Sorafenib (PMID 21062976)
- pyrazolanthrone inhibits the reaction [Sorafenib results in increased expression of GADD45B mRNA] (PMID 21062976)
- pyrazolanthrone inhibits the reaction [Sorafenib results in increased expression of GADD45B protein] (PMID 21062976)
- Sorafenib promotes the reaction [JUN protein binds to GADD45B promoter] (PMID 21062976)
- Sorafenib results in increased expression of and results in increased localization of GADD45B protein (PMID 21062976)
- GADD45G mutant form results in decreased susceptibility to Sorafenib (PMID 26172295)
- Sorafenib promotes the reaction [arsenic disulfide results in decreased expression of GPX4 protein] (PMID 36321791)
- Arsenic Trioxide inhibits the reaction [Sorafenib results in increased phosphorylation of GSK3B protein] (PMID 25416439)
- Sorafenib inhibits the reaction [Arsenic Trioxide results in decreased phosphorylation of GSK3B protein] (PMID 25416439)
- Sorafenib promotes the reaction [GSK3B protein results in increased phosphorylation of MYC protein] (PMID 17991738)
- Sorafenib promotes the reaction [GSK3B protein results in increased phosphorylation of TP53 protein] (PMID 17991738)
- Sorafenib results in decreased phosphorylation of and results in increased activity of GSK3B protein (PMID 17991738)
- HGF protein results in decreased susceptibility to Sorafenib (PMID 32522589)
- Plant Extracts inhibits the reaction [HGF protein results in decreased susceptibility to Sorafenib] (PMID 32522589)
- [SNHG1 protein affects the susceptibility to Sorafenib] which affects the expression of HK2 protein (PMID 37927237)
- MIR224 inhibits the reaction [[Sorafenib co-treated with Ropivacaine] results in increased expression of HOXD10 protein] (PMID 38197552)
- [Sorafenib co-treated with Ropivacaine] results in increased expression of HOXD10 protein (PMID 38197552)
- [Sorafenib co-treated with [IFNA2 protein co-treated with IFNA8 protein]] affects the phosphorylation of MAPK1 protein (PMID 19129670)
- [Sorafenib co-treated with [IFNA2 protein co-treated with IFNA8 protein]] affects the phosphorylation of MAPK3 protein (PMID 19129670)
- N-acetyl-tyrosyl-valyl-alanyl-aspartyl chloromethyl ketone inhibits the reaction [Sorafenib results in increased secretion of IL1B protein] (PMID 33271325)
- Sorafenib inhibits the reaction [Oleic Acid results in increased expression of IL6 protein] (PMID 32918399)
- [Bortezomib co-treated with Sorafenib] results in increased phosphorylation of JUN protein (PMID 16985072)
- pyrazolanthrone inhibits the reaction [[Sorafenib co-treated with Vitamin K 1] results in increased phosphorylation of JUN protein] (PMID 20301194)
- pyrazolanthrone inhibits the reaction [Sorafenib results in increased expression of JUN mRNA] (PMID 21062976)
- pyrazolanthrone inhibits the reaction [Sorafenib results in increased expression of JUN protein] (PMID 21062976)
- [Sorafenib co-treated with Vitamin K 1] results in increased phosphorylation of JUN protein (PMID 20301194)
- Sorafenib results in increased expression of and results in increased phosphorylation of and results in increased localization of JUN protein (PMID 21062976)
- [Bortezomib co-treated with Sorafenib] results in decreased phosphorylation of KDR protein (PMID 16985072)
- Sorafenib inhibits the reaction [Oleic Acid results in decreased expression of LIPC mRNA] (PMID 32918399)
- [MAP2K1 protein results in increased phosphorylation of MAPK1 protein] which results in decreased susceptibility to Sorafenib (PMID 20117835)
- [MAP2K1 protein results in increased phosphorylation of MAPK3 protein] which results in decreased susceptibility to Sorafenib (PMID 20117835)
- licochalcone A promotes the reaction [Sorafenib results in decreased phosphorylation of MAP2K4 protein] (PMID 30187994)
- Sorafenib promotes the reaction [licochalcone A results in decreased phosphorylation of MAP2K4 protein] (PMID 30187994)
- [antrocin analog co-treated with Sorafenib] results in decreased expression of MAPK1 protein (PMID 36565974)
- [Methionine co-treated with Sorafenib] results in decreased phosphorylation of MAPK1 protein (PMID 38367245)
- [Sorafenib co-treated with Cisplatin] results in decreased phosphorylation of MAPK1 protein (PMID 18819900)
- [Sorafenib co-treated with rottlerin] results in decreased phosphorylation of MAPK1 protein (PMID 16959960)
- [Sorafenib co-treated with Vitamin K 1] results in decreased phosphorylation of MAPK1 protein (PMID 20301194)
- Sorafenib inhibits the reaction [Arsenic Trioxide results in increased activity of MAPK1 protein] (PMID 22963400)
- Sorafenib results in decreased phosphorylation of and results in decreased activity of MAPK1 protein (PMID 16109713)
- [antrocin analog co-treated with Sorafenib] results in decreased expression of MAPK3 protein (PMID 36565974)
- [Methionine co-treated with Sorafenib] results in decreased phosphorylation of MAPK3 protein (PMID 38367245)
- [Sorafenib co-treated with Cisplatin] results in decreased phosphorylation of MAPK3 protein (PMID 18819900)
- [Sorafenib co-treated with rottlerin] results in decreased phosphorylation of MAPK3 protein (PMID 16959960)
- [Sorafenib co-treated with Vitamin K 1] results in decreased phosphorylation of MAPK3 protein (PMID 20301194)
- Sorafenib inhibits the reaction [Acids results in increased phosphorylation of MAPK3 protein] (PMID 18512153)
- Sorafenib inhibits the reaction [Arsenic Trioxide results in increased activity of MAPK3 protein] (PMID 22963400)
- Sorafenib inhibits the reaction [Taurocholic Acid results in increased phosphorylation of MAPK3 protein] (PMID 18512153)
- Sorafenib results in decreased phosphorylation of and results in decreased activity of MAPK3 protein (PMID 16109713)
- [Bortezomib co-treated with Sorafenib] results in increased phosphorylation of MAPK8 protein (PMID 16985072)
- licochalcone A promotes the reaction [Sorafenib results in decreased phosphorylation of MAPK8 protein] (PMID 30187994)
- Sorafenib promotes the reaction [licochalcone A results in decreased phosphorylation of MAPK8 protein] (PMID 30187994)
- [Bortezomib co-treated with Sorafenib] results in increased phosphorylation of MAPK9 protein (PMID 16985072)
- licochalcone A promotes the reaction [Sorafenib results in decreased phosphorylation of MAPK9 protein] (PMID 30187994)
- Sorafenib promotes the reaction [licochalcone A results in decreased phosphorylation of MAPK9 protein] (PMID 30187994)
- benzyloxycarbonylleucyl-leucyl-leucine aldehyde inhibits the reaction [[Sorafenib co-treated with PRKN protein] results in decreased expression of MCL1 protein] (PMID 28673964)
- MCL1 protein results in decreased susceptibility to Sorafenib (PMID 16109713)
- MCL1 protein results in decreased susceptibility to [Sorafenib co-treated with 2-(2-chloro-4-iodophenylamino)-N-cyclopropylmethoxy-3,4-difluorobenzamide] (PMID 20117835)
- [Sorafenib co-treated with 2-(1H-indazol-4-yl)-6-(4-methanesulfonylpiperazin-1-ylmethyl)-4-morpholin-4-ylthieno(3,2-d)pyrimidine] results in decreased expression of MCL1 protein (PMID 23036488)
- [Sorafenib co-treated with 2-(2-chloro-4-iodophenylamino)-N-cyclopropylmethoxy-3,4-difluorobenzamide] results in decreased expression of MCL1 mRNA (PMID 20117835)
- [Sorafenib co-treated with 2-(2-chloro-4-iodophenylamino)-N-cyclopropylmethoxy-3,4-difluorobenzamide] results in decreased expression of MCL1 protein (PMID 20117835)
- [Sorafenib co-treated with PRKN protein] results in decreased expression of MCL1 protein (PMID 28673964)
- [Sorafenib co-treated with TNFSF10 protein] results in decreased expression of MCL1 protein (PMID 17909059)
- Sorafenib results in increased degradation of and results in decreased expression of MCL1 protein (PMID 16007148)
- Ropivacaine promotes the reaction [Sorafenib results in decreased expression of MIR224 mRNA] (PMID 38197552)
- MIR600 affects the susceptibility to Sorafenib (PMID 38229326)
- MIR600 results in increased susceptibility to Sorafenib (PMID 38229326)
- RUNX3 protein affects the reaction [MIR600 affects the susceptibility to Sorafenib] (PMID 38229326)
- MIR93 results in decreased susceptibility to Sorafenib (PMID 38375688)
- [2-(1H-indazol-4-yl)-6-(4-methanesulfonylpiperazin-1-ylmethyl)-4-morpholin-4-ylthieno(3,2-d)pyrimidine co-treated with Sorafenib] results in decreased activity of MTOR protein (PMID 23036488)
- Arsenic Trioxide inhibits the reaction [Sorafenib results in increased expression of MTOR protein] (PMID 25416439)
- Sorafenib inhibits the reaction [Oleic Acid results in decreased expression of MTTP mRNA] (PMID 32918399)
- [Sorafenib co-treated with Letrozole] results in decreased expression of MYC protein (PMID 20054642)
- Sorafenib inhibits the reaction [Acids results in increased expression of MYC protein] (PMID 18512153)
- Sorafenib inhibits the reaction [Taurocholic Acid results in increased expression of MYC protein] (PMID 18512153)
- [Bortezomib co-treated with Sorafenib] results in increased cleavage of PARP1 protein (PMID 16985072)
- [desloratadine results in increased susceptibility to Sorafenib] which results in increased cleavage of PARP1 protein (PMID 36617552)
- Resveratrol promotes the reaction [Sorafenib results in increased cleavage of PARP1 protein] (PMID 26911335)
- [Sorafenib co-treated with PRKN protein] results in increased cleavage of PARP1 protein (PMID 28673964)
- [Sorafenib results in increased susceptibility to desloratadine] which results in increased cleavage of PARP1 protein (PMID 36617552)
- Sorafenib inhibits the reaction [Oleic Acid results in increased expression of PDGFB mRNA] (PMID 32918399)
- [Bortezomib co-treated with Sorafenib] results in decreased phosphorylation of PDGFRB protein (PMID 16985072)
- [2-(1H-indazol-4-yl)-6-(4-methanesulfonylpiperazin-1-ylmethyl)-4-morpholin-4-ylthieno(3,2-d)pyrimidine co-treated with Sorafenib co-treated with Oxygen deficiency] results in decreased expression of PIM1 protein (PMID 23036488)
- [Sorafenib co-treated with 2-(1H-indazol-4-yl)-6-(4-methanesulfonylpiperazin-1-ylmethyl)-4-morpholin-4-ylthieno(3,2-d)pyrimidine] inhibits the reaction [Oxygen deficiency results in increased expression of PIM1 protein] (PMID 23036488)
- [Sorafenib co-treated with Oxygen deficiency] results in decreased expression of PIM1 protein (PMID 23036488)
- Sorafenib inhibits the reaction [Oxygen deficiency results in increased expression of PIM1 protein] (PMID 23036488)
- PINK1 protein affects the reaction [Sorafenib affects the localization of PRKN protein] (PMID 28673964)
- [Sorafenib co-treated with PRKN protein] results in increased expression of PINK1 protein (PMID 28673964)
- [SNHG1 protein affects the susceptibility to Sorafenib] which affects the expression of PKM protein (PMID 37927237)
- licochalcone A promotes the reaction [Sorafenib results in decreased expression of PLAU protein] (PMID 30187994)
- Sorafenib promotes the reaction [licochalcone A results in decreased expression of PLAU protein] (PMID 30187994)
- 6-bromoindirubin-3'-oxime inhibits the reaction [Sorafenib results in decreased expression of PMAIP1 protein] (PMID 17991738)
- [Sorafenib co-treated with Letrozole] results in decreased expression of RB1 protein (PMID 20054642)
- 2-(1H-indazol-4-yl)-6-(4-methanesulfonylpiperazin-1-ylmethyl)-4-morpholin-4-ylthieno(3,2-d)pyrimidine promotes the reaction [Sorafenib results in decreased phosphorylation of RPS6 protein] (PMID 23036488)
- Arsenic Trioxide inhibits the reaction [Sorafenib results in increased phosphorylation of RPS6KB1 protein] (PMID 25416439)
- SLC13A5 protein results in decreased susceptibility to Sorafenib (PMID 32634519)
- SLC7A11 protein affects the reaction [SNHG1 protein results in decreased susceptibility to Sorafenib] (PMID 37927237)
- Sorafenib promotes the reaction [arsenic disulfide results in decreased expression of SLC7A11 protein] (PMID 36321791)
- [Vorinostat co-treated with Sorafenib] promotes the reaction [SMPD1 protein results in increased abundance of Ceramides] (PMID 18787411)
- Sorafenib inhibits the reaction [TGFB1 protein results in increased expression of SNAI1 mRNA] (PMID 21360571)
- Sorafenib inhibits the reaction [TGFB1 protein results in increased expression of SNAI1 protein] (PMID 21360571)
- destruxin B promotes the reaction [Sorafenib results in decreased expression of SNAI2 protein] (PMID 24434019)
- Sorafenib promotes the reaction [destruxin B results in decreased expression of SNAI2 protein] (PMID 24434019)
- SND1 protein results in decreased susceptibility to Sorafenib (PMID 37927237)
- Deoxyglucose affects the reaction [SNHG1 protein results in decreased susceptibility to Sorafenib] (PMID 37927237)
- SNHG1 protein results in decreased susceptibility to Sorafenib (PMID 37927237)
- bafilomycin A1 inhibits the reaction [Sorafenib results in decreased expression of SQSTM1 protein] (PMID 21858812)
- Chloroquine inhibits the reaction [Sorafenib results in decreased expression of SQSTM1 protein] (PMID 21858812)
- Sorafenib inhibits the reaction [SRC protein results in increased phosphorylation of STAT3 protein] (PMID 20881478)
- Resveratrol promotes the reaction [Sorafenib results in decreased phosphorylation of STAT3 protein] (PMID 26911335)
- Sorafenib inhibits the reaction [Acids results in increased phosphorylation of STAT3 protein] (PMID 18512153)
- Sorafenib inhibits the reaction [Taurocholic Acid results in increased phosphorylation of STAT3 protein] (PMID 18512153)
- Sorafenib inhibits the reaction [TGFB1 protein results in increased phosphorylation of STAT3 protein] (PMID 21360571)
- Sorafenib results in decreased phosphorylation of and results in decreased activity of STAT3 protein (PMID 20881478)
- Resveratrol promotes the reaction [Sorafenib results in decreased phosphorylation of STAT5A protein] (PMID 26911335)
- Resveratrol promotes the reaction [Sorafenib results in decreased phosphorylation of STAT5B protein] (PMID 26911335)
- STC1 affects the reaction [Sorafenib results in increased abundance of Reactive Oxygen Species] (PMID 25370841)
- Sorafenib inhibits the reaction [Oleic Acid results in increased expression of TGFB1 protein] (PMID 32918399)
- Sorafenib inhibits the reaction [TGFB1 protein results in decreased expression of TJP1 protein] (PMID 21360571)
- Sorafenib inhibits the reaction [TGFB1 protein results in increased expression of VIM protein] (PMID 21360571)
- Sorafenib inhibits the reaction [Oleic Acid results in increased expression of TIMP1 mRNA] (PMID 32918399)
- Sorafenib inhibits the reaction [Oleic Acid results in increased expression of TNF protein] (PMID 32918399)
- [Sorafenib co-treated with TNFSF10 protein] results in increased cleavage of XIAP protein (PMID 17909059)
- TRIM62 protein affects the susceptibility to Sorafenib (PMID 35469851)
- destruxin B promotes the reaction [Sorafenib results in decreased expression of VIM protein] (PMID 24434019)
- Sorafenib promotes the reaction [destruxin B results in decreased expression of VIM protein] (PMID 24434019)
- YAP1 protein results in decreased susceptibility to Sorafenib (PMID 29698666)

Effects on cell and tissue processes:
- Arsenic Trioxide inhibits the reaction [Sorafenib results in increased activation of protein kinase B activity], in Hepatocytes, Cell Line, Tumor (PMID 25416439)
- perifosine inhibits the reaction [Sorafenib results in increased activation of protein kinase B activity], in Hepatocytes, Cell Line, Tumor (PMID 25416439)
- Sorafenib results in increased activation of protein kinase B activity, in Hepatocytes, Cell Line, Tumor (PMID 25416439)
- Sorafenib results in decreased angiogenesis, in Hepatocytes, Cell Line, Tumor (PMID 26172295)
- 2-(4-morpholinyl)-8-phenyl-4H-1-benzopyran-4-one promotes the reaction [Bortezomib promotes the reaction [Sorafenib results in increased apoptotic process]], in Myeloid Progenitor Cells, Cell Line, Tumor (PMID 16985072)
- 2-(4-morpholinyl)-8-phenyl-4H-1-benzopyran-4-one promotes the reaction [Sorafenib promotes the reaction [Bortezomib results in increased apoptotic process]], in Myeloid Progenitor Cells, Cell Line, Tumor (PMID 16985072)
- 2-(4-morpholinyl)-8-phenyl-4H-1-benzopyran-4-one promotes the reaction [Sorafenib results in increased apoptotic process], in Myeloid Progenitor Cells, Cell Line, Tumor (PMID 16985072)
- ABL1 protein mutant form promotes the reaction [Sorafenib results in increased apoptotic process], in Lymphoid Tissue, Cell Line, Tumor (PMID 19366808)
- ABT-737 inhibits the reaction [BCL2 protein inhibits the reaction [[Sorafenib co-treated with PRKN protein] results in increased apoptotic process]], in HeLa Cells (PMID 28673964)
- AKT1 protein inhibits the reaction [Bortezomib promotes the reaction [Sorafenib results in increased apoptotic process]], in Myeloid Progenitor Cells, Cell Line, Tumor (PMID 16985072)
- AKT1 protein inhibits the reaction [Sorafenib promotes the reaction [Bortezomib results in increased apoptotic process]], in Myeloid Progenitor Cells, Cell Line, Tumor (PMID 16985072)
- ATG7 protein affects the reaction [Sorafenib results in increased apoptotic process], in Liver, Cell Line, Tumor (PMID 21858812)
- BCL2L1 protein inhibits the reaction [Sorafenib results in increased apoptotic process], in Lymphoid Tissue, Cell Line, Tumor (PMID 19366808)
- BCL2 protein affects the reaction [[Sorafenib affects the localization of PRKN protein] which results in increased apoptotic process], in HeLa Cells (PMID 28673964)
- BCL2 protein inhibits the reaction [[Sorafenib co-treated with PRKN protein] results in increased apoptotic process], in HeLa Cells (PMID 28673964)
- BCR protein mutant form promotes the reaction [Sorafenib results in increased apoptotic process], in Lymphoid Tissue, Cell Line, Tumor (PMID 19366808)
- benzyloxycarbonylleucyl-leucyl-leucine aldehyde promotes the reaction [Sorafenib results in increased apoptotic process], in Lung, Cell Line, Tumor (PMID 16985072)
- benzyloxycarbonyl-valyl-alanyl-aspartic acid analog inhibits the reaction [[Sorafenib affects the localization of PRKN protein] which results in increased apoptotic process], in HeLa Cells (PMID 28673964)
- benzyloxycarbonyl-valyl-alanyl-aspartic acid analog inhibits the reaction [[Sorafenib co-treated with PRKN protein] results in increased apoptotic process], in HeLa Cells (PMID 28673964)
- BIRC5 mutant form inhibits the reaction [[GADD45G protein co-treated with Sorafenib] results in increased apoptotic process], in Hepatocytes, Cell Line, Tumor (PMID 26172295)
- BIRC5 protein inhibits the reaction [[GADD45G protein co-treated with Sorafenib] results in increased apoptotic process], in Hepatocytes, Cell Line, Tumor (PMID 26172295)
- BIRC5 protein inhibits the reaction [Sorafenib results in increased apoptotic process], in Lung, Cell Line, Tumor (PMID 21601561)
- Boc-D-FMK inhibits the reaction [Bortezomib promotes the reaction [Sorafenib results in increased apoptotic process]], in Myeloid Progenitor Cells, Cell Line, Tumor (PMID 16985072)
- Boc-D-FMK inhibits the reaction [Sorafenib promotes the reaction [Bortezomib results in increased apoptotic process]], in Myeloid Progenitor Cells, Cell Line, Tumor (PMID 16985072)
- Bortezomib promotes the reaction [Sorafenib results in increased apoptotic process], in Myeloid Progenitor Cells, Cell Line, Tumor (PMID 16985072)
- Bortezomib promotes the reaction [Sorafenib results in increased apoptotic process], in Lung, Cell Line, Tumor (PMID 16985072)
- Bortezomib promotes the reaction [Sorafenib results in increased apoptotic process], in Jurkat Cells (PMID 16985072)
- Bortezomib promotes the reaction [Sorafenib results in increased apoptotic process], in Neuroglia, Cell Line, Tumor (PMID 16985072)
- Bortezomib promotes the reaction [Sorafenib results in increased apoptotic process], in Kidney, Cell Line, Tumor (PMID 16985072)
- Bortezomib promotes the reaction [Sorafenib results in increased apoptotic process], in Breast, Cell Line, Tumor (PMID 16985072)
- CASP2 protein promotes the reaction [Sorafenib results in increased apoptotic process], in U937 Cells (PMID 17548474)
- CASP4 protein promotes the reaction [Sorafenib results in increased apoptotic process], in U937 Cells (PMID 17548474)
- [Cisplatin co-treated with Sorafenib] results in increased apoptotic process, in Hep G2 Cells (PMID 18819900)
- [CYP3A5 protein polymorphism affects the metabolism of Sorafenib] which affects apoptotic process, in Hep G2 Cells (PMID 35099304)
- [desloratadine results in increased susceptibility to Sorafenib] which results in increased apoptotic process, in Hep G2 Cells (PMID 36617552)
- [desloratadine results in increased susceptibility to Sorafenib] which results in increased apoptotic process, in Hepatocytes, Cell Line, Tumor (PMID 36617552)
- EIF2AK3 protein inhibits the reaction [Sorafenib results in increased apoptotic process], in U937 Cells (PMID 17548474)
- EIF2A protein modified form inhibits the reaction [Sorafenib results in increased apoptotic process], in U937 Cells (PMID 17548474)
- ERN1 protein inhibits the reaction [Sorafenib results in increased apoptotic process], in U937 Cells (PMID 17548474)
- GADD45G mutant form inhibits the reaction [Sorafenib results in increased apoptotic process], in Hep G2 Cells (PMID 26172295)
- GADD45G mutant form inhibits the reaction [Sorafenib results in increased apoptotic process], in Hepatocytes, Cell Line, Tumor (PMID 26172295)
- [GADD45G protein co-treated with Sorafenib] results in increased apoptotic process, in Hepatocytes, Cell Line, Tumor (PMID 26172295)
- GSK3B inhibits the reaction [Sorafenib results in increased apoptotic process], in Cell Line, Tumor (PMID 17991738)
- MCL1 protein affects the reaction [[Sorafenib affects the localization of PRKN protein] which results in increased apoptotic process], in HeLa Cells (PMID 28673964)
- MCL1 protein affects the reaction [[Sorafenib co-treated with PRKN protein] results in increased apoptotic process], in HeLa Cells (PMID 28673964)
- MCL1 protein inhibits the reaction [[Sorafenib co-treated with 2-(2-chloro-4-iodophenylamino)-N-cyclopropylmethoxy-3,4-difluorobenzamide] results in increased apoptotic process], in B-Lymphocytes, Cell Line, Tumor (PMID 20117835)
- MCL1 protein inhibits the reaction [Sorafenib results in increased apoptotic process], in U937 Cells (PMID 16109713)
- MCL1 protein inhibits the reaction [Sorafenib results in increased apoptotic process], in K562 Cells (PMID 16109713)
- [MIR93 results in decreased susceptibility to Sorafenib] which results in decreased apoptotic process, in Hep G2 Cells (PMID 38375688)
